Relations of Homo sapiens CRNKL1 in Comparative Toxicogenomics Database, through Pathway Commons
Pathway Commons computed the links between genes from records about chemicals. Many just mean that two genes share a chemical or a treatment in the cited papers.

CRNKL1 is affected by CGP 52608 [PMID 28238834]; Resveratrol [PMID 23557933]; benzene [PMID 19162166, 20018183]; copper(II) sulfate [PMID 19549813]; cyclosporin A [PMID 25562108]; dicrotophos [PMID 28302478]; methylmercury chloride [PMID 28001369]; nickel sulfate [PMID 22714537]; ozone [PMID 35430440]; ribonucleotide; sodium arsenite [PMID 22714537]; temozolomide [PMID 31758290]; valproic acid [PMID 17292431, 25979313, 29154799].
CRNKL1 is in a complex with RORA.